Target: NBEAP1
Organism: Homo sapiens
Identifier: P0C6P0
Protein name: Putative protein BCL8

Regulation collected from pathway and interaction resources:
- Small molecules without a cited paper, each acts on NBEAP1: 36314 [CancerDrugsDB]